COL6A3 (collagen, type VI, alpha 3)
Signalling relations curated in SPIKE. Organism: Homo sapiens.

Interacts with: PDIA3 (IP) [PMID 17170699]